Pathway: peptidoglycan biosynthesis
Organism: Burkholderia orbicola (strain AU 1054)

Class: Cell wall biogenesis

Member: D-alanine--D-alanine ligase, gene ddl (Bcen_0079), UniProt Q1BZG1, EC 6.3.2.4
  2 D-alanine + ATP = D-alanyl-D-alanine + ADP + phosphate + H(+) [RHEA:11224]
  Cofactors: Mg(2+), Mn(2+)
  Location: Cytoplasm
  Function: Cell wall formation.
  Evidence for the pathway: by sequence model
Member: Phospho-N-acetylmuramoyl-pentapeptide-transferase, gene mraY (Bcen_0074), UniProt Q1BZG6, EC 2.7.8.13
  UDP-N-acetyl-alpha-D-muramoyl-L-alanyl-gamma-D-glutamyl-meso-2,6-diaminopimeloyl-D-alanyl-D-alanine + di-trans,octa-cis-undecaprenyl phosphate = di-trans,octa-cis-undecaprenyl diphospho-N-acetyl-alpha-D-muramoyl-L-alanyl-D-glutamyl-meso-2,6-diaminopimeloyl-D-alanyl-D-alanine + UMP [RHEA:28386]
  Cofactors: Mg(2+)
  Location: Cell inner membrane; Multi-pass membrane protein
  Evidence for the pathway: by sequence model
Member: Biosynthetic peptidoglycan transglycosylase, gene mtgA (Bcen_0131), UniProt Q1BZB0, EC 2.4.99.28
  [GlcNAc-(1->4)-Mur2Ac(oyl-L-Ala-gamma-D-Glu-L-Lys-D-Ala-D-Ala)](n)-di-trans,octa-cis-undecaprenyl diphosphate + beta-D-GlcNAc-(1->4)-Mur2Ac(oyl-L-Ala-gamma-D-Glu-L-Lys-D-Ala-D-Ala)-di-trans,octa-cis-undecaprenyl diphosphate = [GlcNAc-(1->4)-Mur2Ac(oyl-L-Ala-gamma-D-Glu-L-Lys-D-Ala-D-Ala)](n+1)-di-trans,octa-cis-undecaprenyl diphosphate + di-trans,octa-cis-undecaprenyl diphosphate + H(+) [RHEA:23708]
  Location: Cell inner membrane; Single-pass membrane protein
  Function: Peptidoglycan polymerase that catalyzes glycan chain elongation from lipid-linked precursors.
  Evidence for the pathway: by sequence model
Member: UDP-N-acetylenolpyruvoylglucosamine reductase, gene murB (Bcen_1943), UniProt Q1BU59, EC 1.3.1.98
  UDP-N-acetyl-alpha-D-muramate + NADP(+) = UDP-N-acetyl-3-O-(1-carboxyvinyl)-alpha-D-glucosamine + NADPH + H(+) [RHEA:12248]
  Cofactors: FAD
  Location: Cytoplasm
  Evidence for the pathway: by sequence model
Member: UDP-N-acetylmuramate--L-alanine ligase, gene murC (Bcen_0078), UniProt Q1BZG2, EC 6.3.2.8
  UDP-N-acetyl-alpha-D-muramate + L-alanine + ATP = UDP-N-acetyl-alpha-D-muramoyl-L-alanine + ADP + phosphate + H(+) [RHEA:23372]
  Location: Cytoplasm
  Function: Cell wall formation.
  Evidence for the pathway: by sequence model
Member: UDP-N-acetylmuramoylalanine--D-glutamate ligase, gene murD (Bcen_0075), UniProt Q1BZG5, EC 6.3.2.9
  UDP-N-acetyl-alpha-D-muramoyl-L-alanine + D-glutamate + ATP = UDP-N-acetyl-alpha-D-muramoyl-L-alanyl-D-glutamate + ADP + phosphate + H(+) [RHEA:16429]
  Location: Cytoplasm
  Function: Cell wall formation. Catalyzes the addition of glutamate to the nucleotide precursor UDP-N-acetylmuramoyl-L-alanine (UMA).
  Evidence for the pathway: by sequence model
Member: UDP-N-acetylglucosamine--N-acetylmuramyl-(pentapeptide) pyrophosphoryl-undecaprenol N-acetylglucosamine transferase, gene murG (Bcen_0077), UniProt Q1BZG3, EC 2.4.1.227
  di-trans,octa-cis-undecaprenyl diphospho-N-acetyl-alpha-D-muramoyl-L-alanyl-D-glutamyl-meso-2,6-diaminopimeloyl-D-alanyl-D-alanine + UDP-N-acetyl-alpha-D-glucosamine = di-trans,octa-cis-undecaprenyl diphospho-[N-acetyl-alpha-D-glucosaminyl-(1->4)]-N-acetyl-alpha-D-muramoyl-L-alanyl-D-glutamyl-meso-2,6-diaminopimeloyl-D-alanyl-D-alanine + UDP + H(+) [RHEA:31227]
  Location: Cell inner membrane; Peripheral membrane protein; Cytoplasmic side
  Function: Cell wall formation. Catalyzes the transfer of a GlcNAc subunit on undecaprenyl-pyrophosphoryl-MurNAc-pentapeptide (lipid intermediate I) to form undecaprenyl-pyrophosphoryl-MurNAc-(pentapeptide)GlcNAc (lipid intermediate II).
  Evidence for the pathway: by sequence model
